Target: REG4
Organism: Homo sapiens
Identifier: Q9BYZ8
Protein name: Regenerating islet-derived protein 4

Regulation collected from pathway and interaction resources:
AR (Androgen receptor) regulates transcription of REG4 [HTRIdb; PMID 20610535]
CDX2 (Homeobox protein CDX-2) induces transcription of REG4 [ARACNe-GTEx, ExTRI, HOCOMOCO, KEGG, NTNU.Curated, TRRUST, DoRothEA confidence A; PMID 23133598]
E2F4 (Transcription factor E2F4) regulates transcription of REG4 [HTRIdb; PMID 17531812]
GLI1 (Transcription activator GLI1) induces transcription of REG4 [ExTRI, NTNU.Curated, Pavlidis2021; PMID 21494603]
TSG101 (Tumor susceptibility gene 101 protein) represses transcription of REG4 [TRRUST; PMID 18643869]
hsa-miR-24-3p targets the mRNA of REG4 [miRTarBase; PMID 24886316]

Intercellular roles and location: ecm, extracellular, intracellular, secreted